Reaction: perillate (MNXM2414) + NADPH (MNXM738702) = (R)-(+)-citronellal (MNXM5387) + NADP(+) (MNXM5) + H2O (WATER)
Not balanced or not checked.
Compounds:
- perillate (MNXM2414; chebi:62641), C10H13O2, charge -1, SMILES C=C(C)C1CC=C(C(=O)[O-])CC1
- NADPH (MNXM738702; chebi:57783), C21H26N7O17P3, charge -4, SMILES NC(=O)C1=CN([C@@H]2O[C@H](COP(=O)([O-])OP(=O)([O-])OC[C@H]3O[C@@H](N4C=NC5=C4N=CN=C5N)[C@H](OP(=O)([O-])[O-])[C@@H]3O)[C@@H](O)[C@H]2O)C=CC1
- (R)-(+)-citronellal (MNXM5387; chebi:299), C10H18O, charge 0, SMILES CC(C)=CCC[C@@H](C)CC=O
- NADP(+) (MNXM5; chebi:58349), C21H25N7O17P3, charge -3, SMILES NC(=O)C1=CC=C[N+]([C@@H]2O[C@H](COP(=O)([O-])OP(=O)([O-])OC[C@H]3O[C@@H](N4C=NC5=C4N=CN=C5N)[C@H](OP(=O)([O-])[O-])[C@@H]3O)[C@@H](O)[C@H]2O)=C1
- H2O (WATER; mnx:WATER), H2O, charge 0, SMILES [H]O[H]

The same reaction in each source database:
- ModelSEED: H2O + NADP + (R)-(+)-Citronellal = NADPH + 6 H+ + Perillic acid

Names: aldehyde dehydrogenase [NAD(P)+]; ALDEHYDE-DEHYDROGENASE-NADORNOP+-RXN.c.metaexp.CPD-12443_CPD-12885_NADP_NADPH; ALDH; aldehyde:NAD(P)+ oxidoreductase; aldehyde dehydrogenase [NAD(P)(+)]
EC numbers: 1.2.1.5 (aldehyde dehydrogenase [NAD(P)(+)])
Source identifiers: ModelSEED rxn36430
MetaNetX MNXR181747
